Relations of Homo sapiens CLK3 in PhosphoSitePlus, through Pathway Commons

CLK3 controls phosphorylation of USP13 [PMID 32453420].
CLK3 has its phosphorylation controlled by CHEK1 [PMID 17192257, 18452278, 18669648, 18691976, 19664995, 19690332 and 23 more].